Activation of Alpha-secretase as a target for the therapy of Alzheimer’s disease
Reduced neuronal co-localisation of nardilysin and the putative α-secretases ADAM10 and ADAM17 in Alzheimer’s disease and Down syndrome brains. Hans-Gert Bernstein, et al. Age (Dordr). 2009 Mar;31(1):11-25. PMC2645990, F4

Schematic representation of activation of α-secretase as a target for the therapy of Alzheimer’s disease. The scheme is based on Fig. from the excellent review by Fahrenholz () on this topic. Activation of non-amyloidogenic amyloid precursor protein (APP)-processing by α-secretases prevents the generation of neurotoxic Aβ proteins. The non-amyloidogenic pathway can be enhanced by several compounds and pathways, including the direct interaction of the enzyme NRDc with α-secretase (Hiraoka et al. ). In addition, inhibition of amyloidogenic APP-processing and clearance of fibrils are also indicated as potential opportunities for therapeutic interventions (Skovronsky et al. ). In addition, Aβ peptides can be eliminated by degrading enzymes, like neprilysin or insulin-degrading enzyme (reviewed in Fahrenholz ()

Automatic matches of the figure's words to Homo sapiens gene names (unchecked): PRKCD, PRKCB, PRKCQ, PRKCE, PRKD3, PRKCG, PRKCA, PRKCI, PRKCZ, PRKCH, APP
